Organism: Mus musculus

Ligands in cell-cell communication lists:
1. F2 (Prothrombin): listed by Baccin 2020, Cain 2020, CellChatDB v2, ConnectomeDB2025, LIANA mouse consensus, NicheNet v1, OmniPath ligrecextra, Skelly 2018, Yuzwa 2016; PARs signalling; secreted signaling; KEGG: mmu04080; inferred from the human pair; stimulation; ecm ligand; curators' verdict: not expressed; PMID 12732212, 22318735
2. Gzma (Granzyme A): listed by CellChatDB v2, LIANA mouse consensus, OmniPath ligrecextra; PARs signalling; secreted signaling; KEGG: mmu04080; stimulation
3. Plg (Plasminogen): listed by CellChatDB v2, LIANA mouse consensus, OmniPath ligrecextra; PARs signalling; secreted signaling; KEGG: mmu04080; stimulation
4. Try4 (Trypsin-4): listed by CellChatDB v2, LIANA mouse consensus, OmniPath ligrecextra; PARs signalling; secreted signaling; KEGG: mmu04080; stimulation
5. Try5 (Trypsin-5): listed by CellChatDB v2, LIANA mouse consensus, OmniPath ligrecextra; PARs signalling; secreted signaling; KEGG: mmu04080; stimulation
6. Ctsg (Cathepsin G): listed by CellChatDB v2, OmniPath ligrecextra; PARs signalling; secreted signaling; KEGG: mmu04080; stimulation
7. Prss2 (Anionic trypsin-2): listed by CellChatDB v2, LIANA mouse consensus; PARs signalling; secreted signaling; KEGG: mmu04080
8. Try10: listed by CellChatDB v2, LIANA mouse consensus; PARs signalling; secreted signaling; KEGG: mmu04080
9. Agt (Angiotensinogen): listed by NicheNet v1; predicted
10. Anxa1 (Annexin A1): listed by NicheNet v1; predicted
11. App (Amyloid-beta precursor protein): listed by NicheNet v1; predicted
12. Avp (Vasopressin-neurophysin 2-copeptin): listed by NicheNet v1; predicted
13. Cck (Cholecystokinin): listed by NicheNet v1; predicted
14. Edn1 (Endothelin-1): listed by NicheNet v1; predicted
15. Edn2 (Endothelin-2): listed by NicheNet v1; predicted
16. Edn3 (Endothelin-3): listed by NicheNet v1; predicted
17. Gast (Gastrin): listed by NicheNet v1; predicted
18. Gcg (Pro-glucagon): listed by NicheNet v1; predicted
19. Ghrl (Appetite-regulating hormone): listed by NicheNet v1; predicted
20. Gnrh1 (Progonadoliberin-1): listed by NicheNet v1; predicted
21. Grp (Gastrin-releasing peptide): listed by NicheNet v1; predicted
22. Hcrt (Hypocretin neuropeptide precursor): listed by NicheNet v1; predicted
23. Kiss1 (Metastasis-suppressor KiSS-1): listed by NicheNet v1; predicted
24. Kng1 (Kininogen-1): listed by NicheNet v1; predicted
25. Nmb (Neuromedin-B): listed by NicheNet v1; predicted
26. Nms (Neuromedin-S): listed by NicheNet v1; predicted
27. Nmu (Neuromedin-U): listed by NicheNet v1; predicted
28. Npff (Pro-FMRFamide-related neuropeptide FF): listed by NicheNet v1; predicted
29. Nps (Neuropeptide S): listed by NicheNet v1; predicted
30. Nts (Neurotensin/neuromedin N): listed by NicheNet v1; predicted
31. Oxt (Oxytocin-neurophysin 1): listed by NicheNet v1; predicted
32. Pmch (Pro-MCH): listed by NicheNet v1; predicted
33. Prok1 (Prokineticin-1): listed by NicheNet v1; predicted
34. Prok2 (Prokineticin-2): listed by NicheNet v1; predicted
35. Prss3l: listed by CellChatDB v2; PARs signalling; secreted signaling; KEGG: mmu04080
36. Q4G0C2: listed by OmniPath ligrecextra; stimulation
37. Q792Y8: listed by OmniPath ligrecextra; stimulation
38. Q792Y9: listed by OmniPath ligrecextra; stimulation
39. Q792Z1: listed by OmniPath ligrecextra; stimulation
40. Q9Z1R9: listed by OmniPath ligrecextra; stimulation
41. Qrfp (Orexigenic neuropeptide QRFP): listed by NicheNet v1; predicted
42. Saa1 (Serum amyloid A-1 protein): listed by NicheNet v1; predicted
43. Tac1 (Protachykinin-1): listed by NicheNet v1; predicted
44. Tac2: listed by NicheNet v1; predicted
45. Trh (Pro-thyrotropin-releasing hormone): listed by NicheNet v1; predicted
46. Uts2 (Urotensin-2): listed by NicheNet v1; predicted
47. Uts2b (Urotensin-2B): listed by NicheNet v1; predicted
48. Xcl1 (Lymphotactin): listed by NicheNet v1; predicted

Receptor: F2rl3
Protein name: Proteinase-activated receptor 4